# Dlat, dihydrolipoamide S-acetyltransferase (Rattus norvegicus)

Lipid-related gene in the LIPID MAPS Proteome Database (LMP012760). Gene ID 81654. UniProt P08461.

Map Location: 8q23
EC Number: 2.3.1.12
Summary: putative dihydrolipoamide acetyltransferase [RGD, Feb 2006]
Catalytic Activity: Acetyl-CoA + enzyme N(6)-(dihydrolipoyl)lysine = CoA + enzyme N(6)-(S-acetyldihydrolipoyl)lysine.
Cofactor: Name=(R)-lipoate; Xref=ChEBI:CHEBI:83088; Note=Binds 1 lipoyl cofactor covalently.;
Disease: Note=Primary biliary cirrhosis (PBC) is an autoimmune disease characterized by inflammatory obliteration of intra- hepatic bile duct, leading to liver cell damage and cirrhosis. The E2 component of pyruvate dehydrogenase complex is the autoantigen for PBC.
Function: The pyruvate dehydrogenase complex catalyzes the overall conversion of pyruvate to acetyl-CoA and CO(2), and thereby links the glycolytic pathway to the tricarboxylic cycle.
Similarity: Belongs to the 2-oxoacid dehydrogenase family
Similarity: Contains 2 lipoyl-binding domains
Subcellular Location: Mitochondrion matrix.
Subunit: Part of the multimeric pyruvate dehydrogenase complex that contains multiple copies of pyruvate dehydrogenase (E1), dihydrolipoamide acetyltransferase (DLAT, E2) and lipoamide dehydrogenase (DLD, E3). These subunits are bound to an inner core composed of about 48 DLAT and 12 PDHX molecules. Interacts with PDK2 and PDK3 (By similarity)
Tissue Specificity: Expressed in flagella of epididymal sperm
KEGG pathways: Carbon metabolism; Citrate cycle (TCA cycle); Glycolysis / Gluconeogenesis; Metabolic pathways; Pyruvate metabolism; Pyruvate oxidation, pyruvate => acetyl-CoA
Reactome pathways: Metabolism; Pyruvate metabolism; Pyruvate metabolism and Citric Acid (TCA) cycle; Regulation of pyruvate dehydrogenase (PDH) complex; The citric acid (TCA) cycle and respiratory electron transport
GO function: dihydrolipoyllysine-residue acetyltransferase activity (IDA); nucleotide binding (TAS)
GO process: acetyl-CoA biosynthetic process from pyruvate (IDA); glucose metabolic process (IEA); sleep (IEP); tricarboxylic acid cycle (IEA)
GO component: mitochondrion (IDA); pyruvate dehydrogenase complex (IDA)
Domains: 2-oxo acid dehydrogenase, lipoyl-binding site; 2-oxoacid dehydrogenase acyltransferase, catalytic domain; Biotin/lipoyl attachment; Chloramphenicol acetyltransferase-like domain; Dihydrolipoyllysine-residue acetyltransferase component of pyruvate dehydrogenase complex; E3-binding domain; Single hybrid motif